Reaction: Cyclic-2-3-Ribonucleoside-Monophosphates + H2O = 2-Prime-Ribonucleoside-Monophosphates
Not balanced or not checked.
Compounds:
- Cyclic-2-3-Ribonucleoside-Monophosphates (MNXM507282; seedM:cpd26762), C5H7O6P*, charge -1, SMILES [*][C@@H]1O[C@H](CO)[C@H]2OP(=O)([O-])O[C@H]21
- H2O (WATER; mnx:WATER), H2O, charge 0, SMILES [H]O[H]
- 2-Prime-Ribonucleoside-Monophosphates (MNXM741168; seedM:cpd21910), C5H8O7P*, charge -2, SMILES [*][C@@H]1O[C@H](CO)[C@@H](O)[C@H]1OP(=O)([O-])[O-]

The same reaction in each source database:
- ModelSEED: H2O + Cyclic-2-3-Ribonucleoside-Monophosphates = H+ + 2-Prime-Ribonucleoside-Monophosphates

Names: 2',3'-cyclic nucleotide 3'-phosphohydrolase; 2',3'-cyclic AMP phosphodiesterase; 2',3'-cyclic nucleoside monophosphate phosphodiesterase; 2',3'-cyclic nucleotide phosphohydrolase; 2',3'-cyclic-nucleotide 3'-phosphodiesterase; 2':3'-CNMP-3'-ase; 2':3'-cyclic nucleotide 3'-phosphodiesterase; 3.1.4.37-RXN.c; CNPase; cyclic 2',3'-nucleotide 3'-phosphodiesterase; cyclic 2',3'-nucleotide phosphodiesterase; cyclic-CMP phosphodiesterase; nucleoside-2',3'-cyclic-phosphate 2'-nucleotidohydrolase; 3.1.4.37-RXN.g
EC numbers: 3.1.4.37 (2',3'-cyclic-nucleotide 3'-phosphodiesterase)
Source identifiers: ModelSEED rxn17865, ModelSEED rxn17869
MetaNetX MNXR174292
